EC 4.1.2.61: feruloyl-CoA hydratase/lyase

Reaction catalysed:
- (E)-feruloyl-CoA + H2O = vanillin + acetyl-CoA
Comments:
- The enzyme is a member of the enoyl-CoA hydratase/isomerase superfamily.
- It catalyzes a two-step process involving first the hydration of the double bond of feruloyl-CoA and then the cleavage of the resultant beta-hydroxy thioester by retro-aldol reaction.
- (E)-caffeoyl-CoA and (E)-4-coumaroyl-CoA are also substrates.
- Formerly EC 4.1.2.41 and EC 4.2.1.101.
Class: Lyases (EC 4.-.-.-) > Carbon-carbon lyases (EC 4.1.-.-) > Aldehyde-lyases (EC 4.1.2.-)
Rhea reactions: (E)-feruloyl-CoA + H2O = 3-hydroxy-3-(4-hydroxy-3-methoxyphenyl)propanoyl-CoA (RHEA:14517); (E)-caffeoyl-CoA + H2O = 3,4-dihydroxybenzaldehyde + acetyl-CoA (RHEA:36307); (E)-feruloyl-CoA + H2O = vanillin + acetyl-CoA (RHEA:62412); (E)-4-coumaroyl-CoA + H2O = 4-hydroxybenzaldehyde + acetyl-CoA (RHEA:62416)

Swiss-Prot proteins (1 in 1 organisms):
- Pseudomonas fluorescens: O69762
